MNXR103486: RE0924

Reaction: UDP (MNXM1102128) + 3,5,3',5'-tetraiodothyroacetate-beta-D-glucuronoside (MNXM166092) + 2 H(+) (MNXM1) = UDP-alpha-D-glucuronate (MNXM1104890) + 3,3',5,5'-tetraiodothyroacetic acid (MNXM9147)
Mass and charge balanced.

The same reaction in each source database:
- BiGG RE0924R (RE0924): H+ + UDP C9H11N2O12P2 + 3,5,3',5'-tetraiodothyroacetate-beta-D-glucuronoside = UDP-D-glucuronate + 3,5,3',5'-tetraiodothyroacetate
- VMH RE0924C: UDP-D-glucuronate + 3,5,3,5-tetraiodothyroacetate => h + UDP + 3,5,3,5-tetraiodothyroacetate-beta-D-glucuronoside
- VMH RE0924R: UDP-D-glucuronate + 3,5,3,5-tetraiodothyroacetate => h + UDP + 3,5,3,5-tetraiodothyroacetate-beta-D-glucuronoside
